Reaction: 11-methyl-dodecanoyl-ACP + NADP(+) = 11-methyl-trans-dodec-2-enoyl-ACP + NADPH
Not balanced or not checked.
Compounds:
- 11-methyl-dodecanoyl-ACP (MNXM1091495; biggM:11mdACP)
- NADP(+) (MNXM5; chebi:58349), C21H25N7O17P3, charge -3, SMILES NC(=O)C1=CC=C[N+]([C@@H]2O[C@H](COP(=O)([O-])OP(=O)([O-])OC[C@H]3O[C@@H](N4C=NC5=C4N=CN=C5N)[C@H](OP(=O)([O-])[O-])[C@@H]3O)[C@@H](O)[C@H]2O)=C1
- 11-methyl-trans-dodec-2-enoyl-ACP (MNXM1091496; biggM:11mtdeACP)
- NADPH (MNXM738702; chebi:57783), C21H26N7O17P3, charge -4, SMILES NC(=O)C1=CN([C@@H]2O[C@H](COP(=O)([O-])OP(=O)([O-])OC[C@H]3O[C@@H](N4C=NC5=C4N=CN=C5N)[C@H](OP(=O)([O-])[O-])[C@@H]3O)[C@@H](O)[C@H]2O)C=CC1

The same reaction in each source database:
- BiGG: Nicotinamide adenine dinucleotide phosphate + 11-methyl-dodecanoyl-ACP = H+ + Nicotinamide adenine dinucleotide phosphate - reduced + 11-methyl-trans-dodec-2-enoyl-ACP

Names: 11-methyl-trans-dodec-2-enoyl-ACP NAD oxidoreductase A-specific

Source identifiers: BiGG 11MTRDOC
MetaNetX MNXR153759
